Curated chemical-gene interactions, Comparative Toxicogenomics Database
Organism: Mus musculus

The compound results in decreased expression of mRNA:
- Aadacl3, Abca12, Abcb1a, Abhd12b, Ablim1, Acbd5, Ace2, Acer1, Acot1, Acox2, Acsl1, Actg1, Adam11, Adgrf4, Adh6a, Adk, Adtrp, Aktip, Aldh1a2, Aldh5a1, Alox12b, Ambp, Amdhd1, Anp32a, Anxa3, Aox4, Apbb1, Apob, Apobec3, Arf6, Armcx4, Arrdc4, Asah2, Asb10, Aspg, Bag4, Baz2b, Blmh, Blnk, Bmal1, Bnipl, Brd2, C8a, Capn8, Capns2, Ca14, Carmil2, Ccdc117, Ccl5, Ccnjl, Ces2a, Cgn, Chp1, Chrnb1, Clec4g, Clec9a, Cntrl, Cops4, Cox7c, Cptp, Crabp2, Crot, Csad, Cst3, Ctnnbip1, Ctsl, Cttnbp2nl, Cyb5r3, Cyp3a13, Cyp8b1, Cystm1, Dach1, Dapp1, Dbi, Defa-rs10, Defa-rs2, Dhx15, Dkkl1, Dnai1, Dnaja1, Dnajb1, Dnase1l2, Dpp3, Dpt, Dsc1, Dst, Duoxa1, Dusp14, Efnb2, Eif3i, Elf5, Elovl1, Elovl4, Elovl6, Enho, Epb41l3, Esm1, Esyt3, Fabp4, Fam89a, Fasl, Fer, Fibin, Firre, Flrt2, Fn3k, Foxp1, G6pc1, G6pdx, Gabra3, Garin1a, Gba1, Gbf1, Gdf15, Gjb4, Gjb6, Glb1l2, Gldc, Glrx, Gpm6a, Gpr160, Gpr162, Gramd1c, Gramd2b, Grhl1, Grhl3, Grhpr, Grp, Guk1, Gzma, Gzmb, H4c3, H60c, Hebp2, Herpud1, Hilpda, Hmcn1, Hmga1, Hmgcs2, Hmox1, Hpse, Hsd17b2, Hsd17b7, Hsd3b2, Hspa1a, Htr2b, Hykk, Ide, Ifitm10, Igh-VJ558 (PMID 26377693)
- Il18r1, Il2rb, Il36b, Il36rn, Hacl2, Inafm2, Inpp5b, Inpp5f, Itgal, Itgb6, Kat2b, Kctd10, Kctd12, Kifc3, Klk10, Klk12, Klk13, Klra15, Klra16, Klra22, Klra27, Klra4, Klra7, Klra8, Klre1, Klrg1, Krt32, Krt4, Krt72, Krt85, Krtap10-4, Krtap5-3, Krtap5-5, Kyat1, Lelp1, Lgalsl, Lhfpl6, Lipm, Lipn, Loxl1, Lrrc20, Lyg1, Lypd5, Macc1, Map2, Marchf3, Mat2a, Mcam, Mcu, Metrnl, Mfap5, Mfhas1, Mgll, Mmd2, Mocos, Mocs2, Moxd1, Mprip, Mreg, Mucl1, Mup6, Mup9, Myl12a, Myl7, Ncr1, mt-Nd6, Nedd4, Nipal2, Nlrp10, Nmu, Nnat, Numb, Or2ag18, Or7e178, Osbpl1a, Osmr, Padi1, Pappa2, Pard3, Pax2, Pcsk5, Pdgfrl, Pdlim2, Pdxdc1, Pdzk1ip1, Perp, Pglyrp2, Pik3cb, Pla2g4e, Plagl1, Plekha4, Plpbp, Pmaip1, Pmvk, Polr3g, Ppp2r2a, Prmt1, Prss12, Ptpn9, Ptrh1, Qpct, Rab24, Rab5a, Rbpjl, Retsat, Rhbg, Rhof, Rnf227, Rnu2-10, Rs5-8s1, S100a16, S1pr5, Scel, Scgb1a1, Sdr16c6, Sema3e, Sema3g, Septin3, Serpinb11, Serpinb12, Serpinb3a, Serpinb3c, Serpinb7, Serpine2, Sfn, Sh3bgrl2, Siglech, Slc10a6, Slc13a2, Slc22a23, Slc22a28, Slc30a4, Slc30a7, Slc46a1, Slc5a12, Slc66a1, Slc6a19, Slx1b, Smpd1, Snhg11, Snora47, Snrnp25, Sorbs3, Sp6, Spn, Spon2, Sppl3, Sprr1b, Sprr2i, Sprr2j-ps (PMID 26377693)
- Sptlc1, Srgap3, Styk1, Sulf1, Sult2a8, Susd4, Syce1, Tacstd2, Tax1bp1, Tbc1d14, Tcstv6a, Tff3, Tgfb2, Tgm3, Thbs3, Thop1, Timd2, Tlcd3a, Tle1, Tle6, Tm7sf2, Tmcc3, Tmem126b, Tmem14a, Tmem215, Tmem221, Tmem229b, Tmem45a, Tmem45a2, Tmem50b, Tmem86a, Tmprss11a, Tmprss11f, Trib3, Trnp1, Tspan8, Tubb2a, Tug1, Tusc3, Ube2d3, Ubl3, Ubqln1, Uchl4, Ugcg, Upk1a, Usp25, Vash1, Vcf2, Vipr1, Vsig10l, Wdr86, Wnt10b, Wnt4, Xkrx, Xlr3b, Zcchc14, Zfp644, Zfp706, Zfp750, Zmynd15 (PMID 26377693)

The compound results in increased expression of mRNA:
- Aatk, Acad12, Acot9, Acox1, Acsf3, Acvrl1, Adamdec1, Adamts14, Adgrg3, Adrb1, Adrb2, Ahrr, Ahsp, Aif1, Aig1, Akr1b1, Amz1, Apol7c, Arrb1, Atosb, Atp10a, Atp2b2, Atp6v0a4, Baiap2, Bcl7b, Birc5, Bmf, Bpifa1, Camkk2, Ca2, Ccl19, Ccnd1, Ccno, Cd52, Cd74, Cdc20, Cebpe, Ces1g, CES2, Cfd, Chst15, Cldn10, Clec1b, Clec4n, Clec7a, Col3a1, Cpeb1, Cpeb3, Cpz, Csf2rb, Csf2rb2, Csrp3, Cst8, Cts6, Cx3cr1, Cxcl13, Cxcl14, Cxcl9, Cxcr2, Ackr3, Cyb5a, Cyp1b1, Cyp21a1, Cyp2b10, Cyp2c39, Cyp3a44, Dbp, Dmrt2, Dtna, Efhd2, Entpd2, Erln, Exoc3l2, Fabp12, Fabp5, Fabp5l2, Fam43a, Fhit, Fmo3, Fnbp1, Fndc5, Foxq1, Fst, Fxyd2, Gas6, Gbp2b, Gkn2, Gmnn, Gnpat, Gp1ba, Gp9, Gpcpd1, Gsdme, Gstp2, Gvin1, H1f2, H2-Aa, H2-Ab1, H2-DMb1, H2-Eb1, H2-Q10, Haao, Hamp2, Haus8, Hic1, Hmgn2l6, Hook3, Hsp90b1, Htatip2, Ifi27l2b, Il1b, Il1r2, Itga10, Itgb7, Jaml, Kcnj10, Kcnj12, Kcnk1, Kctd2, Klf2, Lama1, Lama2, Limk1, Lmo7, Lpar6, Lrp4, Lrrc45, Lrrn3, Lsp1, Ly6a, Ly6c1, Marchf1, Mas1, Mb, Mefv, Meis2, Mest, Mfap4, Mfge8, Mfsd2a, Mical1, Mirt1, Mmp13, Mmp8, Mphosph9, Ms4a4a, Ncf4, Neat1, Neb, Neurl3 (PMID 26377693)
- Nfatc2, Nfe2l2, Nnmt, Nqo1, Nr1d2, Ntn1, Or4c11c, Osbpl3, Osgin2, P2rx4, P2rx7, P2ry6, Pappa, Pcdhga9, Pcp4l1, Pi4kb, Pilra, Pkp1, Plk2, Pmm1, Pon1, Ppara, Ppard, Ppbp, Ppl, Ppp4r3c-ps, Prag1, Prg4, Procr, Prodh, Ptgs2, Pxylp1, Rad51b, Ramp3, Reg3g, Retnlg, Rgs18, Rgs9, Rhoj, Ripor2, S100a8, S100a9, Saa3, Scgb3a1, Selenbp1, Selenok, Septin8, Serpine1, Sh2d4a, Sh3bgrl3, Sh3bp2, Slc13a5, Slc1a2, Slc22a29, Slc2a3, Slc2a4rg-ps, Slc2a6, Slc43a1, Slc46a3, Slc4a1, Slco1a4, Sln, Slx4ip, Smad6, Smarcd3, Smim5, Smpd3, Sox17, Sp5, Spc25, Spink1, Spink4, Srp68, Stfa2l1, Stt3b, Sult2a1, Taf15, Tcap, Tceal8, Tcf4, Tff1, Tfrc, Timp3, Tinag, Tiparp, Tlcd4, Tlr12, Tmem213, Tmem40, Tmod4, Tspan13, Tspan18, Tspan4, Ttc39a, Tuba8, Tubb6, Tyrobp, Ugt1a6a, Unc5b, Usp2, Vps16, Ybx1, Zfp467, Zfp941 (PMID 26377693)
- Cyp1a1 (PMID 17156822)
- Hmox1 (PMID 26656082)

The compound affects the expression of mRNA:
- Cd36, Col14a1, Ehd1, Endou, Gstp1, Igfbp2, Thsd1 (PMID 26377693)

The compound results in increased activity of protein:
- Ahr (PMID 12371477)

The compound results in increased expression of protein:
- Cyp1a1 (PMID 26377693)

Interactions in context:
- [fluoranthene co-treated with pyrene co-treated with benz(a)anthracene co-treated with chrysene co-treated with benzo(b)fluoranthene co-treated with the compound co-treated with Benzo(a)pyrene] results in increased expression of CYP1A1 mRNA (PMID 7750161)
- [fluoranthene co-treated with pyrene co-treated with benz(a)anthracene co-treated with chrysene co-treated with benzo(b)fluoranthene co-treated with the compound co-treated with Benzo(a)pyrene] results in increased expression of CYP1A2 mRNA (PMID 7750161)
- [Particulate Matter results in increased abundance of the compound] which results in decreased expression of DRD1 mRNA (PMID 38739786)

Effects on cell and tissue processes:
- the compound results in increased DNA modification, in Lung (PMID 26377693)

Compound: benzo(k)fluoranthene (MeSH C022921)
